Subunit: SIGLEC8
Organism: Homo sapiens

Complexes listed under this subunit:
SIGLEC8 x6 [PDB; PDB:7qu6, PDB:7qui]